Complex: ARNT-HLF complex
Species: Homo sapiens
Database: CORUM
Functions: positive regulation of DNA-templated transcription
Purification: coimmunoprecipitation
Reference: PMID 9113979

Subunits (2):
- HLF (HLF transcription factor, PAR bZIP family member): Hepatic leukemia factor
- ARNT (aryl hydrocarbon receptor nuclear translocator): Aryl hydrocarbon receptor nuclear translocator
